D-fenchone (cpd24119) in ModelSEED biochemistry

formula C10H16O, charge 0, mass 152.0; SMILES CC1(C)C(=O)[C@]2(C)CC[C@H]1C2; InChIKey LHXDLQBQYFFVNW-OIBJUYFYSA-N

MetaCyc CPD-13994

Formed in:
- Fenchyl alcohol + NAD-P-OR-NOP <=> H+ + D-fenchone + NADH-P-OR-NOP (rxn23270, EC 1.1.1.-, 1.1.1.322)
- NADP + Fenchyl alcohol <=> NADPH + H+ + D-fenchone (rxn37172, EC 1.1.1.-)
- NAD + Fenchyl alcohol <=> NADH + H+ + D-fenchone (rxn37173, EC 1.1.1.-)